MNXR131680: aldehyde dehydrogenase (NAD(+))

Reaction: NADH (MNXM10) + 5-Imidazoleacetate (MNXM166561) = 5-Imidazoleacetaldehyde (MNXM166560) + NAD(+) (MNXM8) + H2O (WATER)
Not balanced or not checked.
Compounds:
- NADH (MNXM10; chebi:57945), C21H27N7O14P2, charge -2, SMILES NC(=O)C1=CN([C@@H]2O[C@H](COP(=O)([O-])OP(=O)([O-])OC[C@H]3O[C@@H](N4C=NC5=C4N=CN=C5N)[C@H](O)[C@@H]3O)[C@@H](O)[C@H]2O)C=CC1
- 5-Imidazoleacetate (MNXM166561; sabiorkM:28270)
- 5-Imidazoleacetaldehyde (MNXM166560; sabiorkM:28271)
- NAD(+) (MNXM8; chebi:57540), C21H26N7O14P2, charge -1, SMILES NC(=O)C1=CC=C[N+]([C@@H]2O[C@H](COP(=O)([O-])OP(=O)([O-])OC[C@H]3O[C@@H](N4C=NC5=C4N=CN=C5N)[C@H](O)[C@@H]3O)[C@@H](O)[C@H]2O)=C1
- H2O (WATER; mnx:WATER), H2O, charge 0, SMILES [H]O[H]
EC numbers: 1.2.1.3 (aldehyde dehydrogenase (NAD(+)))

The same reaction in each source database:
- SABIO-RK 13015: NAD+ + H2O + 5-Imidazoleacetaldehyde = NADH + H+ + 5-Imidazoleacetate
